Reaction: H+ + NADPH + O2 + Nevirapine <-> H2O + NADP+ + 2-Hydroxy-nevirapine (SABIO-RK)
MetaNetX Reaction: MNXR133354

Homo sapiens: quinine 3-monooxygenase (EC 1.14.14.55).
  O2 + H+ + NADPH + Nevirapine => H2O + NADP+ + 2-Hydroxy-nevirapine; rate law Michaelis-Menten; recombinant; pH 7.4; Vmax 0.2533 mol s^-1 mol^-1, Vmax/Km(Nevirapine) 4.833e-06 M^-1 s^-1, concentration(Aldosterone) 0.0001 M, concentration(unknown compound) 2e-08 M, Km(Nevirapine) 5.18e-05 M, concentration(Nevirapine) 1e-06 to 0.0001 M
  Nevirapine + H+ + NADPH + O2 => 2-Hydroxy-nevirapine + NADP+ + H2O; rate law Michaelis-Menten; recombinant; pH 7.4; Km(Nevirapine) 0.0001122 M, concentration(unknown compound) 2e-08 M, Vmax/Km(Nevirapine) 6.667e-07 M^-1 s^-1, concentration(Nevirapine) 1e-06 to 0.0001 M, Vmax 0.07167 mol s^-1 mol^-1, concentration(Estradiol-17beta) 0.0001 M
Homo sapiens: quinine 3-monooxygenase (EC 1.14.14.55), CYP3A4 (P08684). Source: Direct interaction between substrates and endogenous steroids in the active site may change the activity of cytochrome P450 3A4 (PMID 14690416).
  O2 + Nevirapine + H+ + NADPH => NADP+ + 2-Hydroxy-nevirapine + H2O; tissue liver; rate law Michaelis-Menten; recombinant; pH 7.4; concentration(unknown compound) 2e-08 M, Vmax 0.06833 mol s^-1 mol^-1, Km(Nevirapine) 3.69e-05 M, Vmax/Km(Nevirapine) 1.833e-06 M^-1 s^-1, concentration(Nevirapine) 1e-06 to 0.0001 M
  O2 + Nevirapine + H+ + NADPH => 2-Hydroxy-nevirapine + NADP+ + H2O; tissue liver; rate law Michaelis-Menten; recombinant; pH 7.4; Vmax/Km(Nevirapine) 2e-06 M^-1 s^-1, Vmax 0.2417 mol s^-1 mol^-1, concentration(unknown compound) 2e-08 M, concentration(Nevirapine) 1e-06 to 0.0001 M, Km(Nevirapine) 0.000121 M, concentration(Androst-4-ene-3,17-dione) 0.0001 M